MNXR153380: 5-demethylubiquinone-8 methyltransferase

Reaction: S-adenosyl-L-homocysteine + ubiquinol-8 = S-adenosyl-L-methionine + 2-Octaprenyl-3-methyl-5-hydroxy-6-methoxy-1,4-benzoquinol
Not balanced or not checked.
EC numbers: 2.1.1.64 (3-demethylubiquinol 3-O-methyltransferase)

The same reaction in each source database:
- ModelSEED rxn08353 (5-demethylubiquinone-8 methyltransferase; 3-Dimethylubiquinonol 3-methyltransferase; 3-demethylubiquinone-8 3-O-methyltransferase; DHHB-METHYLTRANSFER-RXN.c): S-Adenosyl-L-methionine + 2-Octaprenyl-3-methyl-5-hydroxy-6-methoxy-1,4-benzoquinol = S-Adenosyl-homocysteine + H+ + Ubiquinol-8
